hsa-miR-6777-3p
Homo sapiens, miRTarBase

Content: experimentally tested microRNA to target interactions; genes are those of the organism named

Weak evidence from HITS-CLIP, PMID 19536157 (19):
VNN3P, TK1, SLFN5, C17orf75, TGFBR2, MNT, TFAP2B, GAB2, MT1A, LINC02898, SNX20, MICOS10, RCAN2, ANKRD18A, PPP1R3F, MAPK1, SACK1A, PLEKHH2, SARM1

Weak evidence from HITS-CLIP, PMID 23313552 (1):
ENTREP3

Weak evidence from HITS-CLIP, PMID 23824327 (51):
- GABRG2 (gamma-aminobutyric acid type A receptor subunit gamma2)
- METTL16 (methyltransferase 16, RNA N6-adenosine)
- ZNF566 (zinc finger protein 566)
- PAIP2B (poly(A) binding protein interacting protein 2B)
- POLR3A (RNA polymerase III subunit A)
- AGMO (alkylglycerol monooxygenase)
- BCLAF3 (BCLAF1 and THRAP3 family member 3)
- IP6K1 (inositol hexakisphosphate kinase 1)
- BBS5 (Bardet-Biedl syndrome 5)
- LIPG (lipase G, endothelial type)
- CCDC174 (coiled-coil domain containing 174)
- SPIN3 (spindlin family member 3)
- LRRC27 (leucine rich repeat containing 27)
- CFHR5 (complement factor H related 5)
- WT1 (WT1 transcription factor)
- RELCH (RAB11 binding and LisH domain, coiled-coil and HEAT repeat containing)
- AGO2 (argonaute RISC catalytic component 2)
- PRKAR2A (protein kinase cAMP-dependent type II regulatory subunit alpha)
- SUN2 (Sad1 and UNC84 domain containing 2)
- ZNF429 (zinc finger protein 429)
- PMEPA1 (prostate transmembrane protein, androgen induced 1)
- SPTA1 (spectrin alpha, erythrocytic 1)
- VPS37A (VPS37A subunit of ESCRT-I)
- C1orf87 (chromosome 1 open reading frame 87)
- GJD3 (gap junction protein delta 3)
- ARIH2OS (ARIH2 opposite strand lncRNA)
- IGF2R (insulin like growth factor 2 receptor)
- POFUT1 (protein O-fucosyltransferase 1)
- SH3TC2 (SH3 domain and tetratricopeptide repeats 2)
- CAPRIN1 (cell cycle associated protein 1)
- LRAT (lecithin retinol acyltransferase)
- NFYA (nuclear transcription factor Y subunit alpha)
- IPO9 (importin 9)
- TTR (transthyretin)
- ELK1 (ETS transcription factor ELK1)
- SIRPA (signal regulatory protein alpha)
- ALDOA (aldolase, fructose-bisphosphate A)
- UGGT1 (UDP-glucose glycoprotein glucosyltransferase 1)
- BORCS5 (BLOC-1 related complex subunit 5)
- FMN1 (formin 1)
- TRPC4AP (transient receptor potential cation channel subfamily C member 4 associated protein)
- TBR1 (T-box brain transcription factor 1)
- EXOC7 (exocyst complex component 7)
- FAM9B (family with sequence similarity 9 member B)
- VCAN (versican)
- GATAD1 (GATA zinc finger domain containing 1)
- ETV3 (ETS variant transcription factor 3)
- CMKLR1 (chemerin chemokine-like receptor 1)
- CD28 (CD28 molecule)
- PSD4 (pleckstrin and Sec7 domain containing 4)
- CALHM5 (calcium homeostasis modulator family member 5)

Weak evidence from HITS-CLIP, PMID 24906430 (1):
MCTS1

Weak evidence from HITS-CLIP, PMID 28735896 (1):
- TRAF3 (TNF receptor associated factor 3)

Weak evidence from PAR-CLIP, PMID 20371350 (1):
- ARIH2 (ariadne RBR E3 ubiquitin protein ligase 2)

Weak evidence from PAR-CLIP, PMID 21572407 (4):
RNF138, SPIRE1, CRNKL1, OSBPL1A

Weak evidence from PAR-CLIP, PMID 22012620 (5):
- BCL2L2 (BCL2 like 2)
- FCGR2A (Fc gamma receptor IIa)
- HPR (haptoglobin-related protein)
- SMC1A (structural maintenance of chromosomes 1A)
- ZFC3H1 (zinc finger C3H1-type containing)

Weak evidence from PAR-CLIP, PMID 22291592 (3):
- KIAA1671 (KIAA1671)
- LRATD1 (LRAT domain containing 1)
- NSUN3 (NOP2/Sun RNA methyltransferase 3)

Weak evidence from PAR-CLIP, PMID 23446348 (1):
GIGYF1

Weak evidence from PAR-CLIP, PMID 23592263 (5):
ADRB1, ELL2, PPIC, TMBIM4, ZNF85

Weak evidence from PAR-CLIP, PMID 23708386 (1):
- CHST12 (carbohydrate sulfotransferase 12)

Weak evidence from PAR-CLIP, PMID 24398324 (1):
- SMIM11 (small integral membrane protein 11)

Weak evidence from PAR-CLIP, PMID 26701625 (2):
- COLCA1 (colorectal cancer associated 1)
- PKD1 (polycystin 1, transient receptor potential channel interacting)

Weak evidence from PAR-CLIP, PMID 27292025 (7):
- ZNF578 (zinc finger protein 578)
- ACER2 (alkaline ceramidase 2)
- PRAMEF26 (PRAME family member 26)
- PRAMEF15 (PRAME family member 15)
- PRAMEF11 (PRAME family member 11)
- PRAMEF4 (PRAME family member 4)
- PRAMEF9 (PRAME family member 9)
